# N-acetylgalactosamine-6-sulfatase (gene GALNS, UniProt P34059, HMDBP02166); also called Chondroitinase, Chondroitinsulfatase, GalNAc6S sulfatase, Galactose-6-sulfate sulfatase, N-acetylgalactosamine-6-sulfate sulfatase

Organism: Homo sapiens
EC: 3.1.6.4
Location: Lysosome
General function: Involved in catalytic activity
Domains: Sulfatase (PF00884)

## Reactions
reaction R07806 (experimental data)

## Associated metabolites
Calcium; Keratan; Sulfate; Water; D-Galactose; N-Acetylgalactosamine

## Pathways
Glycosaminoglycan degradation (map00531); Lysosome (map04142)

## Gene Ontology
Biological process: carbohydrate metabolic process; keratan sulfate catabolic process
Cellular component: lysosomal lumen
Function: hydrolase activity, acting on ester bonds; catalytic activity; hydrolase activity; sulfuric ester hydrolase activity
Molecular function: N-acetylgalactosamine-6-sulfatase activity; metal ion binding; N-acetylgalactosamine-4-sulfatase activity
Process: metabolic process

## References
PMID 19159218, PMID 15489334, PMID 16959974, PMID 1755850, PMID 8001980, PMID 1522213, PMID 7668283, PMID 7795586, PMID 7633425, PMID 7581409, PMID 8651279, PMID 8826435, PMID 9298823, PMID 9375852, PMID 9521421, PMID 9452036, PMID 16287098